tRNA-uridine 2-thiolation and selenation (bacteria)

Organism: Escherichia coli K-12 MG1655
Source: EcoCyc 27.1

Reactions in order:
1. L-cysteine + a [TusA]-L-cysteine => L-alanine + a [TusA sulfur-carrier protein]-S-sulfanyl-L-cysteine (EC 2.8.1.7; RXN-22700)
   enzyme: cysteine desulfurase, encoded by iscS (b2530); evidence: experimental, PMID 8663056
2. a [TusA sulfur-carrier protein]-S-sulfanyl-L-cysteine + a [TusD]-L-cysteine => a [TusA]-L-cysteine + a [TusD sulfur-carrier protein]-S-sulfanyl-L-cysteine (EC 2.8.1; RXN-18709)
   enzyme: IscS:TusA sulfurtransferase, encoded by tusA (b3470); evidence: experimental, PMID 16387657
3. a [TusD sulfur-carrier protein]-S-sulfanyl-L-cysteine + a [TusE sulfur carrier protein]-L-cysteine => a [TusD]-L-cysteine + a [TusE sulfur carrier protein]-S-sulfanylcysteine (EC 2.8.1; RXN-18708)
   enzyme: TusA:TusD sulfurtransferase, encoded by tusD (b3345) + tusC (b3344) + tusB (b3343); evidence: experimental, PMID 16387657
4. a [TusE sulfur carrier protein]-S-sulfanylcysteine + a [tRNA-uridine 2-sulfurtransferase]-L-cysteine => a [tRNA-uridine 2-sulfurtransferase]-S-sulfanyl-L-cysteine + a [TusE sulfur carrier protein]-L-cysteine (EC 2.8.1; RXN-22699)
   enzyme: TusD:TusE sulfurtransferase, encoded by tusE (b0969); evidence: experimental, PMID 16387657
5. a tRNA uridine34 + a [tRNA-uridine 2-sulfurtransferase]-S-sulfanyl-L-cysteine + ATP + a reduced electron acceptor => a tRNA 2-thiouridine34 + a [tRNA-uridine 2-sulfurtransferase]-L-cysteine + AMP + diphosphate + an oxidized electron acceptor + H+ (EC 2.8.1.13; RXN0-2023)
   enzyme: tRNA-specific 2-thiouridylase, encoded by mnmA (b1133); evidence: experimental, PMID 12549933, 16387657. Note: The IscS cysteine desulfurase [PMID 12549933] and the Tus proteins [PMID 16387657] are required for this reaction.
6. a tRNA 2-thiouridine34 + GTP + a 5,10-methylene-tetrahydrofolate + glycine + H2O + an oxidized electron acceptor => a tRNA containing 5-carboxymethylaminomethyl-2-thiouridine + GDP + phosphate + a 7,8-dihydrofolate + H+ + a reduced electron acceptor (RXN-18710)
   enzyme: 5-carboxymethylaminomethyluridine-tRNA synthase, encoded by mnmG (b3741) + mnmE (b3706); cofactors: FAD; evidence: experimental, PMID 19767610
7. a tRNA containing 5-carboxymethylaminomethyl-2-thiouridine + H2O + an oxidized electron acceptor => a tRNA containing 5-aminomethyl-2-thiouridine + glyoxylate + a reduced electron acceptor (RXN0-7081)
   enzyme: tRNA 5-aminomethyl-2-thiouridine synthase, encoded by mnmC (b2324); cofactors: FAD; inhibited by Mg2+; Km N6-(1-carboxyethyl)-L-lysine 5200 µM, a tRNA containing 5-carboxymethylaminomethyl-2-thiouridine 0.6 µM; kcat N6-(1-carboxyethyl)-L-lysine 0.000666667 /s, a tRNA containing 5-carboxymethylaminomethyl-2-thiouridine 0.34 /s; evidence: experimental, PMID 3298234, 15247431, 21306992, 24293650. Note: A tentative reaction mechanism, including production of glyoxylate, was proposed by [PMID 15247431].
8. S-adenosyl-L-methionine + a tRNA containing 5-aminomethyl-2-thiouridine => S-adenosyl-L-homocysteine + a 5-methylaminomethyl-2-thiouridine in tRNA + H+ (EC 2.1.1.61; RXN0-5144)
   enzyme: tRNA 5-aminomethyl-2-thiouridine methyltransferase, encoded by mnmC (b2324); activated by ammonium; inhibited by Mg2+; Km a tRNA containing 5-aminomethyl-2-thiouridine 0.07 µM; kcat a tRNA containing 5-aminomethyl-2-thiouridine 0.31 /s; evidence: experimental, PMID 15247431, 3298234, 21306992, 24293650
9. geranyl diphosphate + a 5-methylaminomethyl-2-thiouridine in tRNA => a 5-methylaminomethyl-2-(S-geranyl)thiouridine34 in tRNA + diphosphate (RXN-20755)
   part of the overall reaction selenophosphate + a 5-methylaminomethyl-2-thiouridine in tRNA + geranyl diphosphate + H2O => tRNA containing 5-methylaminomethyl-2-selenouridine + (2E)-3,7-dimethylocta-2,6-diene-1-thiol + diphosphate + phosphate
   enzyme: tRNA 2-selenouridine synthase, encoded by selU (b0503); evidence: experimental, PMID 14594807. Note: The fate of the phosphate and sulfur moieties in this reaction is so far unknown [PMID 14594807].
10. selenophosphate + a 5-methylaminomethyl-2-(S-geranyl)thiouridine34 in tRNA => a 5-methylaminomethyl-2-(Se-phospho)selenouridine34 in tRNA + (2E)-3,7-dimethylocta-2,6-diene-1-thiol (RXN-20756)
   part of the overall reaction selenophosphate + a 5-methylaminomethyl-2-thiouridine in tRNA + geranyl diphosphate + H2O => tRNA containing 5-methylaminomethyl-2-selenouridine + (2E)-3,7-dimethylocta-2,6-diene-1-thiol + diphosphate + phosphate
   enzyme: tRNA 2-selenouridine synthase, encoded by selU (b0503); evidence: experimental, PMID 14594807. Note: The fate of the phosphate and sulfur moieties in this reaction is so far unknown [PMID 14594807].
11. a 5-methylaminomethyl-2-(Se-phospho)selenouridine34 in tRNA + H2O => tRNA containing 5-methylaminomethyl-2-selenouridine + phosphate (RXN-20757)
   part of the overall reaction selenophosphate + a 5-methylaminomethyl-2-thiouridine in tRNA + geranyl diphosphate + H2O => tRNA containing 5-methylaminomethyl-2-selenouridine + (2E)-3,7-dimethylocta-2,6-diene-1-thiol + diphosphate + phosphate
   enzyme: tRNA 2-selenouridine synthase, encoded by selU (b0503); evidence: experimental, PMID 14594807. Note: The fate of the phosphate and sulfur moieties in this reaction is so far unknown [PMID 14594807].

Genes (11): iscS, tusA, tusD, tusC, tusB, tusE, mnmA, mnmG, mnmE, mnmC, selU

Identifier: PWY-7892
Pathway class: Nucleic Acid Processing
Linked pathways: a tRNA uridine34 -> tRNA processing

Summary:
General Background

Most organisms have fewer than 45 different tRNAs despite the fact that there are 61 different amino acid codons. The reason for this is that the third base of the codon is less discriminatory for the amino acid than the other two bases. Thus, the first base of the tRNA anticodon, which pairs with the third base of the codon, is more permissive for mismatches than the other two positions. At this position, which is known as the wobble position, 'U's and 'C's may be read by a 'G' in the anticodon. Similarly, 'A's and 'G's may be read by a 'U' or 'ψ' (pseudouridine) in the anticodon.

The nucleotide at the wobble position is often modified, and particularly uridines, which are almost invariably modified. In yeast, 11 out of 13 wobble uridine-containing tRNAs are modified in some manner. The modifications increase the efficiency of codon reading and prevent mistranslation by limiting wobbling. In particular the 2-thiolation of the uridine is required for efficient codon recognition on the ribosome.

The uridine34 wobble bases of tRNAGln, tRNALys and tRNAGlu are universally modified, although different modifications occur in different taxa and even in different cell compartments.

In yeast mitochondria the modification is 5-taurinomethyl-2-thiouridine (τm5s2U).

In mammalian mitochondria the modification is 5-carboxymethylaminomethyl-2-thiouridine (cmnm5s2U).

In cytoplasmic tRNAs of all eukaryotes the modification is 5-methoxycarbonylmethyl-2-thiouridine (mcm5s2U).

In the bacterium E. coli the modification is 5-methylaminomethyl-2-thiouridine (mnm5s2U).

About This Pathway

It has been shown that the 2-thio modification of mnm5s2U in tRNALys of E. coli confers efficient ribosome binding [PMID 10024171, 11063576]. The same modification in tRNAGlu is required for specific recognition by glutaminyl-tRNA synthetase [PMID 8385989]. Thus, this modification plays a critical role in RNA translation by bacteria.

The thiolation of tRNAGln, tRNALys and tRNAGlu in E. coli is catalyzed by the product of the mnmA gene [PMID 12549933, 16387657]. The source of the sulfur is L-cysteine. However, a complex sulfur relay system consisting of IscS and the TusABCDE proteins is required for delivery of the sulfur atom to MnmA [PMID 16387657].

IscS is a general sulfur donor, obtaining a sulfur from cysteine and delivering it to sulfur-accepting proteins in various metabolic pathways. Here it transfers the sulfur to a TusA sulfur-carrier protein, which transfers it to a TusD sulfur-carrier protein. TusD, which forms a hexameric complex with TusB and TusC, transfers the sulfur to a TusE sulfur-carrier protein, which finally delivers the sulfur to the MnmA protein [PMID 16387657].

Independently of the thiolation, the C5 position of the uracil is modified by the action of three other proteins. The mnmE and mnmG complex catalyzes the formation of a 5-carboxymethylaminomethyl group in a mechanism that has not been fully characterized yet [PMID 19591841, 19767610, 24293650]. The MnmC protein, which consists of two conserved domains, an N-terminal methyltransferase domain and a C-terminal FAD-dependent oxidoreductase domain, catalyzes the last two reactions. The oxidoreductase domain removes the carboxymethyl moiety in the form of glyoxylate, while the methyltransferase domain adds a methyl group, generating the final 5-methylaminomethyl group [PMID 15247431, 18186482].
